7-Dehydrodesmosterol + Reduced acceptor <=> 5alpha-Cholesta-7,24-dien-3beta-ol + Acceptor
KEGG reaction R04667

[Equation]
7-Dehydrodesmosterol + Reduced acceptor <=> 5alpha-Cholesta-7,24-dien-3beta-ol + Acceptor

[Compounds]
- Acceptor (C00028)
- Reduced acceptor (C00030)
- 7-Dehydrodesmosterol (C05107, C27H42O)
- 5alpha-Cholesta-7,24-dien-3beta-ol (C05439, C27H44O)

[Substrate-product pairs]
- 7-Dehydrodesmosterol / 5alpha-Cholesta-7,24-dien-3beta-ol (RC00904)

[Pathways]
- Steroid biosynthesis (map00100)
- Metabolic pathways (map01100)

[Comment]
- incomplete reaction
